Androgens
Xenopus laevis, Comparative Toxicogenomics Database, MeSH D000728

Interactions in context:
- CYP17A1 protein affects the chemical synthesis of Androgens (PMID 15862817)

Effects on cell and tissue processes:
- Androgens affects positive regulation of oocyte maturation, in Oocytes (PMID 24362045)
- Flutamide inhibits the reaction [Androgens affects positive regulation of oocyte maturation], in Oocytes (PMID 24362045)
- Methoxychlor inhibits the reaction [Androgens affects positive regulation of oocyte maturation], in Oocytes (PMID 24362045)
